hepS to ndk operon
Bacillus subtilis 168, SubtiWiki

Genes in order:
1. hepS (BSU_22760): heptaprenyl diphosphate synthase component I (together with HepT)
2. menH (BSU_22750): menaquinone biosynthesis methyltransferase
3. hepT (BSU_22740): heptaprenyl diphosphate synthase component II (together with HepS)
4. ndk (BSU_22730): nucleoside diphosphate kinase
